NKX3-2 (NK3 homeobox 2)
Signalling relations curated in SPIKE. Organism: Homo sapiens.

- Upstream: SOX9 regulates (effect not stated) NKX3-2 by transcription regulation [Yamashita 2009, PMID 19306868]